Uncovering cryptic genetic variation in C
Intraspecific evolution of the intercellular signaling network underlying a robust developmental system. Josselin Milloz, et al. Genes Dev. 2008 Nov 1;22(21):3064-3075. PMC2577794, F1

Uncovering cryptic genetic variation in C. elegans vulva development. (A) C. elegans vulva development. The invariant cell fate pattern (3°3°2°1°2°3°) is established through the interplay of three cell signaling pathways: Egf–Egfr–Ras, Delta–Notch, and Wnt–β-catenin. (B) Vulval precursor cell lineage. Letters indicate the division plane: (T) transverse (left–right), (L) longitudinal (anteroposterior), (U) undivided. The primary lineage is characterized by division of all four grandaughters in a transverse orientation. The secondary lineage (“LLTU” or “UTLL”) is characterized by an absence of division of one granddaughter and adhesion to the cuticle (underline). The tertiary lineage is a nonvulval fate, with a single division (“S”, fusion with the epidermal syncytium hyp7). The 3°3°2°1°2°3° pattern and Pn.p cell lineage are invariant in all wild isolates (except for P3.p division frequency) (). (C) Vulva signaling network showing the different Ras pathway components and the interplay between Ras and Notch pathways (see main text for description). (D) Schematic representation of invasive approaches to uncover cryptic genetic variation in the system. The graph shows a theoretical curve of the number of induced Pn.p cells (1° or 2° fate) as a function of EGF dose or Ras pathway activity; this number may range from 0 (no anchor cell) to 6 (egf overexpression). The plateau at the wild-type phenotype of three induced cells materializes robustness to some variation in the EGF signal or Ras pathway activity (; ). While N2, the reference C. elegans wild isolate, is located on the plateau under standard conditions, a second isolate (X) could be located at a different position on the plateau (stasis in the final fate pattern). Applying the same perturbation to both isolates will schematically shift their respective positions along the X-axis, thus uncovering an initially silent difference. As perturbations, we applied mutations in the Ras pathway (, ) and anchor cell ablations (). (gf) Gain of function; (rf) reduction of function.

Possible Homo sapiens genes, matched automatically to the figure's text: EGF, EGFR, GRB2, ADAM10, WT3
